Biosynthesis of  in Pseudomonas fakonensis strain COW40

Organism: Pseudomonas fakonensis strain COW40 (NCBI taxon 2842355)
Biosynthetic class: NRPS, Type I
Locus: CP077076.1, positions 2836256-2873832. Evidence linking the locus to the compound: Correlation of genomic and metabolomic data [doi:10.1128/msystems.00988-22]
Annotation: completeness complete, quality high, entry retired (Missing compound name).

References: doi:10.1128/msystems.00988-22